LIAT1 (Homo sapiens): relations recorded in Comparative Toxicogenomics Database

LIAT1 is affected by acrylamide [PMID 32763439]; bisphenol F [PMID 31601247]; butanal [PMID 26079696]; cannabidiol [PMID 27918106]; iron dichloride [PMID 35984750]; pentanal [PMID 26079696]; rotenone [PMID 29955902]; urethane [PMID 28818685]; valproic acid [PMID 25979313].